LINC02610 (Homo sapiens): relations recorded in Comparative Toxicogenomics Database

LINC02610 is affected by benzo[a]pyrene [PMID 27901495]; bisphenol A [PMID 31601247]; fulvestrant [PMID 31601247]; triclosan [PMID 30510588].